rEV576 protein, tick
Mus musculus, Comparative Toxicogenomics Database, MeSH C539676

REV576 protein, tick results in decreased activity of protein:
- Hc (PMID 18844789)

Interactions in context:
- rEV576 protein, tick affects the expression of and affects the activity of C3 protein (PMID 17215252)
- rEV576 protein, tick binds to and results in decreased activity of C5 protein (PMID 17215252)
- rEV576 protein, tick affects the expression of and affects the activity of C9 protein (PMID 17215252)
